Relations of Homo sapiens CAMK1 in PhosphoSitePlus, through Pathway Commons

CAMK1 controls phosphorylation of CAMK2A [PMID 9677407, 18510355, 26163515, 38180986]; CDKN1B [PMID 12042314, 12244301, 12244302, 12244303, 14504289, 15057270 and 30 more]; EIF4G3 [PMID 14507913, 22499768, 22514323, 22617229, 23186163, 23749302 and 9 more]; GCM1 [PMID 20855292, 21791615, 26503785]; HDAC5 [PMID 11081517, 15728188, 16584705, 16980613, 18184930, 18332134 and 31 more]; HDAC9 [PMID 20068231, 20188095, 20363803, 21406692, 21983960, 23312004 and 7 more]; LIPE [PMID 2537200, 3345839, 15308678, 16188906, 17785468, 18398140 and 10 more]; MYL9 [PMID 3036866, 3839510, 10092231, 10514500, 10704379, 11146558 and 72 more]; PPME1 [PMID 17287340, 19362540, 21712546, 21851590, 23186163, 23312004 and 5 more]; RPS19 [PMID 19200342].
CAMK1 has its phosphorylation controlled by CAMKK1 [PMID 7641687, 21712546, 22173970, 23186163, 24841198, 27014871].